Possible Homo sapiens genes, matched automatically to the figure's text: JUND, ACTB, ACTC1, ACTA2, ACTA1, NFATC4, REL, CLEC7A, NFKB1, NFKB2, RELA, FOSL1, ACTG1, NFATC3, JUN, PAEP, RELB, CHUK, IKBKE, JUNB, NFATC1, NFATC2, FOSL2, RAC3, ACTG2, FOS, RHOG, RAC1, IKBKG, FOSB, RAC2, NFAT5

Caption: Schematic representation of major phagocyte modulation pathway induced by gliotoxin from fungal: spore internalization by phagocytes is an essential mechanism to prevent hyphae formation by pathogenic fungi. Gliotoxin triggers (1) F-actin disorganization, inhibition of phagocytosis by deregulation of PtdIns (3,4,5)P3 turnover, resulting in integrin and actin cytoskeleton dysfunction, preventing pseudopodia emission (2). Gliotoxin also blocks translocation of cytosolic phox proteins (p40, p67, p47) that bind to membrane proteins of phagolysosomes, gp91 and p22 to form NADPH oxidase, inhibiting reactive oxygen species (ROS) formation (3). Dectin-1-mediated ubiquitin chain formation (4) and NF-κB activity (5) are negatively modulated by gliotoxin. Phosphorylation of IκBα leads to its ubiquitination and proteasomal degradation (6). Active heterodimer p50-p65 is then released and translocated to the nucleus (7), binds to specific κB sites and either alone or in combination with other transcription factors, activates NF-κB target gene expression of the innate (8) and inflammatory immune response (9).
Paper: Modulation of Human Immune Response by Fungal Biocontrol Agents. Cibele Konstantinovas, et al. Front Microbiol. 2017;8:39. PMC5289975, F1
Pathway figure: Major phagocyte modulation pathway induced by gliotoxin from fungal: spore internalization by phagocytes is an essential mechanism to prevent hyphae formation by pathogenic fungi
